Reaction: 2 beta-D-glucose (MNXM1364060) = 2-O-beta-D-Glucopyranosyl-beta-D-glucopyranose (MNXM740617) + H2O (WATER)
Mass and charge balanced.

The same reaction in each source database:
- SABIO-RK: H2O + 2-O-beta-D-Glucopyranosyl-beta-D-glucopyranose = 2 beta-D-Glucose

Names: alpha-glucosidase; beta-glucosidase
EC numbers: 3.2.1.20 (alpha-glucosidase); 3.2.1.21 (beta-glucosidase)
Source identifiers: SABIO-RK 11789
MetaNetX MNXR130797
